One subsystem of OptFlux repository model iCyp752, a genome-scale metabolic model of an organism that the file does not name: 16 reactions and 18 genes.
The model file names no subsystems; reactions are grouped by the subsystem or pathway that their identifiers have in BiGG, VMH, KEGG or MetaCyc, so a group may be only a fragment of its pathway.

1. 2-Amino-4-hydroxy-6-(erythro-1,2,3-trihydroxypropyl), EC 4.2.3.12
   7,8-Dihydroneopterin 3'-triphosphate => H+ + Triphosphate + 6-Pyruvoyltetrahydropterin  (cytosol)
   Genes: PCC8801_2427 or PCC8801_0124

2. 6-Lactoyl-5,6,7,8-tetrahydropterin:NADP+ 2'-oxidoreductase, EC 1.1.1.153
   H+ + NADPH + 6-Pyruvoyltetrahydropterin => NADP + 6-Lactoyl-5,6,7,8-tetrahydropterin  (cytosol)
   Genes: PCC8801_0911

3. Tetrahydrobiopterin:NADP+ oxidoreductase, EC 1.1.1.153
   NADP + Tetrahydrobiopterin <=> H+ + NADPH + 6-Lactoyl-5,6,7,8-tetrahydropterin  (cytosol)
   Genes: PCC8801_0911

4. 2-Amino-4-hydroxy-6-(erythro-1,2,3-trihydroxypropyl), EC 3.1.3.1
   3 H2O + 7,8-Dihydroneopterin 3'-triphosphate => 2 H+ + 3 Phosphate + Dihydroneopterin  (cytosol)
   Genes: PCC8801_1983

5. 2-Amino-4-hydroxy-6-(D-erythro-1,2,3-trihydroxypropyl)-7,8-, EC 4.1.2.25
   Dihydroneopterin => 6-hydroxymethyl dihydropterin + Glycolaldehyde  (cytosol)
   Genes: PCC8801_0444

6. 2-Amino-4-hydroxy-6-hydroxymethyl-7,8-dihydropteridine:4-, EC 2.5.1.15
   ABEE + 6-hydroxymethyl dihydropterin => H2O + Dihydropteroate  (cytosol)
   Genes: PCC8801_2354

7. 7,8-dihydropteroate:L-glutamate ligase (ADP-forming), EC 6.3.2.12
   L-Glutamate + ATP + Dihydropteroate => H+ + ADP + Phosphate + Dihydrofolate  (cytosol)
   Genes: PCC8801_0207

8. ATP:2-amino-4-hydroxy-6-hydroxymethyl-7,8-dihydropteridine, EC 2.7.6.3
   ATP + 6-hydroxymethyl dihydropterin => AMP + 2-Amino-4-hydroxy-6-hydroxymethyl-7-8-dihydropteridinediphosphate  (cytosol)
   Genes: PCC8801_1439

9. 2-Amino-4-hydroxy-6-hydroxymethyl-7,8-dihydropteridine-, EC 2.5.1.15
   ABEE + 2-Amino-4-hydroxy-6-hydroxymethyl-7-8-dihydropteridinediphosphate => PPi + Dihydropteroate  (cytosol)
   Genes: PCC8801_2354

10. chorismate:L-glutamine aminotransferase, EC 2.6.1.85
   L-Glutamine + Chorismate => L-Glutamate + ADC  (cytosol)
   Genes: PCC8801_2273 and PCC8801_2866

11. Tetrahydrofolate:L-glutamate gamma-ligase (ADP-forming), EC 6.3.2.17
   L-Glutamate + ATP + Tetrahydrofolate => H+ + ADP + Phosphate + THF-L-glutamate  (cytosol)
   Genes: ((PCC8801_0569 and PCC8801_0568 and PCC8801_0567) and (PCC8801_2013)) or ((PCC8801_0569 and PCC8801_0568 and PCC8801_0567) and (PCC8801_3841))

12. 4-amino-4-deoxychorismate pyruvate-lyase, EC 4.1.3.38
   ADC => Pyruvate + H+ + ABEE  (cytosol)
   Genes: PCC8801_4306

13. Dihydroneopterin triphosphate pyrophosphatase, EC 3.6.1.-
   H2O + 7,8-Dihydroneopterin 3'-triphosphate => PPi + Dihydroneopterin phosphate  (cytosol)
   Genes: PCC8801_3189

14. Dihydroneopterin monophosphate dephosphorylase, EC 3.6.1.-
   H2O + Dihydroneopterin phosphate => H+ + Phosphate + Dihydroneopterin  (cytosol)
   Genes: PCC8801_3189

15. NADPH:6,7-dihydropteridine oxidoreductase, EC 1.5.1.34
   H+ + NADPH + Dihydrobiopterin => NADP + Tetrahydrobiopterin  (cytosol)
   Genes: PCC8801_0109

16. NADH:6,7-dihydropteridine oxidoreductase, EC 1.5.1.34
   NADH + H+ + Dihydrobiopterin => NAD + Tetrahydrobiopterin  (cytosol)
   Genes: PCC8801_0109

Genes: PCC8801_0207, PCC8801_2354, PCC8801_1439, PCC8801_0444, PCC8801_2427, PCC8801_0124, PCC8801_1983, PCC8801_4306, PCC8801_2273, PCC8801_2866, PCC8801_3189, PCC8801_0569, PCC8801_0568, PCC8801_0567, PCC8801_2013, PCC8801_3841, PCC8801_0109, PCC8801_0911

Subsystem: Folate biosynthesis